RHEA:47872: a ganglioside GM1 + H2O = a ganglioside GA1 + N-acetylneuraminate

Participants:
- a ganglioside GM1 [α-N-acetylneuraminosyl-(2→3)-[β-D-galactosyl-(1→3)-N-acetyl-β-D-galactosaminyl-(1→4)]-β-D-galactosyl-(1→4)-β-D-glucosyl-(1↔1')-ceramide(1−)]: CHEBI:82639; formula C41H66N3O31R2, charge -1; SMILES *C(=O)N[C@@H](CO[C@@H]1O[C@H](CO)[C@@H](O[C@@H]2O[C@H](CO)[C@H](O[C@@H]3O[C@H](CO)[C@H](O)[C@H](O[C@@H]4O[C@H](CO)[C@H](O)[C@H](O)[C@H]4O)[C@H]3NC(C)=O)[C@H](O[C@]3(C(=O)[O-])C[C@H](O)[C@@H](NC(C)=O)[C@H]([C@H](O)[C@H](O)CO)O3)[C@H]2O)[C@H](O)[C@H]1O)[C@@H](*)O
- H2O [water]: CHEBI:15377; formula H2O, charge 0; SMILES O
- a ganglioside GA1 [β-D-galactosyl-(1→3)-N-acetyl-β-D-galactosaminyl-(1→4)-β-D-galactosyl-(1→4)-β-D-glucosyl-(1↔1')-Cer]: CHEBI:88069; formula C30H50N2O23R2, charge 0; SMILES *C(=O)N[C@@H](CO[C@@H]1O[C@H](CO)[C@@H](O[C@@H]2O[C@H](CO)[C@H](O[C@@H]3O[C@H](CO)[C@H](O)[C@H](O[C@@H]4O[C@H](CO)[C@H](O)[C@H](O)[C@H]4O)[C@H]3NC(C)=O)[C@H](O)[C@H]2O)[C@H](O)[C@H]1O)[C@@H](*)O
- N-acetylneuraminate: CHEBI:35418; formula C11H18NO9, charge -1; SMILES CC(=O)N[C@H]1[C@H]([C@H](O)[C@H](O)CO)OC(O)(C(=O)[O-])C[C@@H]1O
Reaction SMILES (left to right): *C(=O)N[C@@H](CO[C@@H]1O[C@H](CO)[C@@H](O[C@@H]2O[C@H](CO)[C@H](O[C@@H]3O[C@H](CO)[C@H](O)[C@H](O[C@@H]4O[C@H](CO)[C@H](O)[C@H](O)[C@H]4O)[C@H]3NC(C)=O)[C@H](O[C@]3(C(=O)[O-])C[C@H](O)[C@@H](NC(C)=O)[C@]([H])([C@H](O)[C@H](O)CO)O3)[C@H]2O)[C@H](O)[C@H]1O)[C@@H](*)O.[H]O[H]>>*C(=O)N[C@@H](CO[C@@H]1O[C@H](CO)[C@@H](O[C@@H]2O[C@H](CO)[C@H](O[C@@H]3O[C@H](CO)[C@H](O)[C@H](O[C@@H]4O[C@H](CO)[C@H](O)[C@H](O)[C@H]4O)[C@H]3NC(C)=O)[C@H](O)[C@H]2O)[C@H](O)[C@H]1O)[C@@H](*)O.[H][C@@]1([C@H](O)[C@H](O)CO)OC(O)(C(=O)[O-])C[C@H](O)[C@H]1NC(C)=O
Status: approved, chemically balanced.
General form of 1 reaction(s):
- a ganglioside GM1 (d18:1(4E)) + H2O = a ganglioside GA1 (d18:1(4E)) + N-acetylneuraminate (RHEA:48072)

Enzymes curated in Swiss-Prot (7 proteins, 4 organisms):
- Homo sapiens (Human): NEU3, Sialidase-3 (Q9UQ49; physiological direction left-to-right; by similarity); NEU2, Sialidase-2 (Q9Y3R4; physiological direction left-to-right; experimental; PMID:14613940)
- Mus musculus (Mouse): Neu2, Sialidase-2 (Q9JMH3; physiological direction left-to-right; by similarity); Neu3, Sialidase-3 (Q9JMH7; physiological direction left-to-right; experimental; PMID:11696012)
- Bos taurus (Bovine): NEU3, Sialidase-3 (O97859; physiological direction left-to-right; by similarity)
- Rattus norvegicus (Rat): Neu2, Sialidase-2 (Q64627; physiological direction left-to-right; by similarity); Neu3, Sialidase-3 (Q99PW5; physiological direction left-to-right; by similarity)

Literature: PMID:11696012, PMID:14613940
